Paqr3 (MGI:MGI:2679683)
GO-CAM causal activity model. Organism: Mus musculus.

Annotated activities:
- Paqr3 acts causally upstream of or within negative regulation of MAP kinase activity [mutant phenotype, sequence orthology: PMID 17724343]
- Paqr3 acts causally upstream of or within negative regulation of protein phosphorylation [mutant phenotype, sequence orthology: PMID 17724343]
- Paqr3 acts causally upstream of or within negative regulation of peptidyl-serine phosphorylation [sequence orthology: PMID 17724343]
- Paqr3 acts causally upstream of or within negative regulation of neuron projection development [sequence orthology: PMID 17724343]
- Paqr3 acts causally upstream of or within protein localization to Golgi apparatus [sequence orthology: PMID 17724343]
Other statements:
- Paqr3 (located in Golgi apparatus) [sequence orthology: PMID 17724343]